Microhomology-mediated end joining: a back-up survival mechanism or dedicated pathway?
Microhomology-mediated end joining: a back-up survival mechanism or dedicated pathway?. Agnel Sfeir, et al. Trends Biochem Sci. ;40(11):701-714. PMC4638128, Figure 2

The illustration highlights the similarities and differences between budding yeast and mammals. The mechanism in both organisms involves i. end resection, ii. annealing of MHs, iii. flap removal, iv. fill-in synthesis, and v. ligation (see text for details). In S. cerevisiae, Exo1 or Sgs1-Dna2 can substitute for MRX and Sae2 to initiate end resection at endonuclease-induced DSBs.

Candidate Homo sapiens genes, from OCR of the figure and alias matching: PARP1, EXO1, POLE, LIG1
